Organism: Homo sapiens

Complexes listed under this subunit:
[this subunit] x2 [PDB; PDB:6len, PDB:6le6, PDB:6lf0, PDB:6xkc]

Subunit: FEM1C